# Basal body;Cytosol;Plasma membrane;Primary cilium
Organism: Homo sapiens
Source: HPA subcellular, additional location

Members (2):
GABARAPL1, LEPR